MNXR152286: UDPglucose:dolichyl-phosphate beta-D-glucosyltransferase

Reaction: UDP + H(+) + dolichyl beta-D-glucosyl phosphate = dolichyl phosphate + UDP-alpha-D-glucose
Mass and charge balanced.
Compounds:
- UDP (MNXM1102128; chebi:58223), C9H11N2O12P2, charge -3, SMILES O=C1C=CN([C@@H]2O[C@H](COP(=O)([O-])OP(=O)([O-])[O-])[C@@H](O)[C@H]2O)C(=O)N1
- H(+) (MNXM1; mnx:PROTON), H, charge 1, SMILES [H+]
- dolichyl beta-D-glucosyl phosphate (MNXM728542; chebi:15812), C31H55O9P, charge 0, SMILES CC(C)=CCC/C(C)=C/CC/C(C)=C/CC/C(C)=C\CCC(C)CCOP(=O)(O)O[C@@H]1O[C@H](CO)[C@@H](O)[C@H](O)[C@H]1O
- dolichyl phosphate (MNXM1107957; chebi:16214), C25H45O4P, charge 0, SMILES CC(C)=CCC/C(C)=C/CC/C(C)=C/CC/C(C)=C\CCC(C)CCOP(=O)(O)O
- UDP-alpha-D-glucose (MNXM1364019; chebi:58885), C15H22N2O17P2, charge -2, SMILES O=C1C=CN([C@@H]2O[C@H](COP(=O)([O-])OP(=O)([O-])O[C@H]3O[C@H](CO)[C@@H](O)[C@H](O)[C@H]3O)[C@@H](O)[C@H]2O)C(=O)N1
EC numbers: 2.4.1.117 (dolichyl-phosphate beta-glucosyltransferase)

The same reaction in each source database:
- KEGG R01005 (UDPglucose:dolichyl-phosphate beta-D-glucosyltransferase): UDP-glucose + Dolichyl phosphate <=> UDP + Dolichyl beta-D-glucosyl phosphate
